# F420H2:quinone oxidoreductase subunit L
KEGG ortholog K22179
Symbol: fqoL
EC: 1.1.98.4

## Functional classification
  KEGG Orthology (KO) > Not Included in Pathway or Brite > Unclassified: metabolism > Enzymes with EC numbers
  Enzymes > 1. Oxidoreductases > 1.1  Acting on the CH-OH group of donors > 1.1.98  With other, known, physiological acceptors > 1.1.98.4  F420H2:quinone oxidoreductase

## Cross-references
  COG: COG1009
  GO: 0052755

## References
  Bruggemann H et al. Structure of the F420H2:quinone oxidoreductase of Archaeoglobus fulgidus identification and overproduction of the F420H2-oxidizing subunit. Eur J Biochem 267:5810-4 (2000) doi:10.1046/j.1432-1327.2000.01657.x
